RHEA:65868: Delta(1)-dihydrotestosterone + H2O = 1,17beta-dihydroxyandrostan-3-one

Left side:
- Delta(1)-dihydrotestosterone [Δ1-dihydrotestosterone]: CHEBI:59714; formula C19H28O2, charge 0; SMILES C[C@]12C=CC(=O)C[C@@H]1CC[C@@H]1[C@@H]2CC[C@]2(C)[C@@H](O)CC[C@@H]12
- H2O [water]: CHEBI:15377; formula H2O, charge 0; SMILES O
Right side:
- 1,17beta-dihydroxyandrostan-3-one [1,17β-dihydroxyandrostan-3-one]: CHEBI:157753; formula C19H30O3, charge 0; SMILES C[C@]12CC[C@H]3[C@@H](CC[C@H]4CC(=O)CC(O)[C@@]43C)[C@@H]1CC[C@@H]2O
Reaction SMILES (left to right): [H][C@@]12CC[C@@]3([H])[C@]4([H])CC[C@H](O)[C@@]4(C)CC[C@]3([H])[C@@]1(C)C=CC(=O)C2.[H]O[H]>>[H][C@@]12CC[C@]3([H])[C@]([H])(CC[C@]4(C)[C@@H](O)CC[C@@]34[H])[C@@]1(C)C(O)CC(=O)C2
Status: approved, chemically balanced.
Cross-references: MetaCyc RXN-21486
Comment: RHEA:65868 part of RHEA:65860
Specific form of: a 3-oxo-Delta(1)-steroid + H2O = a 1-hydroxy-3-oxo steroid (RHEA:65852)

Literature: PMID:26872041
